CDC42BPA protein (gene CDC42BPA, UniProt A5PKC1, BMDBP02527)

Organism: Bos taurus
Type: enzyme
General function: Involved in ATP binding

Associated metabolites:
Zinc